Organism: Bacillus subtilis subsp. subtilis str. 168
Source: Abasy Atlas

Activated targets (2):
- ykkD (BSU13100), multidrug resistance protein: weak evidence
- ykkC (BSU13090), multidrug resistance protein: weak evidence

Regulon: BSU_misc_RNA_16 regulon
Regulator gene: miscRNA
